Candidate Homo sapiens genes, from OCR of the figure and alias matching: VEGFD, PRKCH, VEGFC, PRKCI, PIK3R4, PRKCG, PIK3CG, AKT2, PIK3CD, PIK3R5, PRKCE, AKT1, VEGFB, PIK3CB, PIK3R6, CRTC2, AKT3, PRKCD, CRTC1, PRKCA, PGF, STX8, PRKCB, PIK3CA, KDR, PRKCQ, PRKCZ, PRKD3, VEGFA, PIK3R3

Caption: Model of crosstalk between mAchR and VEGFR2 signaling. Agonists for mAchRs carbachol (carb) and pilocarpine (pilo) stimulate VEGFR2 activation by VEGF to enhance the phosphorylation of the TORC1 targets S6K and the ribosomal protein S6. PKC influences phosphorylation by positively regulating TORC1 targets and negatively regulating Akt activation at the PI3K site Thr308 and the TORC2 site, Ser473. Dephosphorylation by the phosphatase PP2A serves as an additional mode of regulation for S6K, S6 and Akt activation.
Paper: Crosstalk between VEGFR2 and muscarinic receptors regulates the mTOR pathway in serum-starved SK-N-SH human neuroblastoma cells. Jacob Edelstein, et al. Cell Signal. ;23(1):239-248. PMC2956770, F8
Pathway figure: Crosstalk between mAchR and VEGFR2 signaling
